Pathways impinging specifically on glucose-mediated F-actin remodeling in the B cell
Signaling mechanisms of glucose-induced F-actin remodeling in pancreatic islet β cells. Michael A Kalwat, et al. Exp Mol Med. 2013 Aug;45(8):e37. PMC3789261, F3

Pathways impinging specifically on glucose-mediated F-actin remodeling in the β cell. The β cell responds to certain insulin secretagogues by remodeling its cortical filamentous actin (F-actin). Glucose metabolism can signal to Cdc42, at least partially though β-Pix, to activate p21-activated kinase (PAK1) and evoke Rac1 activation. Under basal conditions, Cdc42 and Rac1 are held inactive by guanine nucleotide dissociation inhibitor (GDI) proteins Caveolin-1 and RhoGDI. In addition, GLP-1 activation of GLP-1R can lead to increased cAMP and PKA activation which can activate SAD-A kinase and feed into the PAK1 pathway. Active PAK1 signals to multiple effectors, such as Rac1, to facilitate F-actin remodeling. PAK1 is important for Raf/MEK activation, leading to ERK activation. PAK1 (and possibly ERK as well) may then signal to myosin light-chain kinase (MLCK)-myosin IIA (MyoIIA) to further mediate F-actin remodeling. Focal adhesion kinase (FAK) participates in cross-talk with ERK, which may indirectly modulate cortical F-actin remodeling. The F-actin binding and severing protein Gelsolin complexes directly with the t-SNARE (soluble N-ethylmaleimide sensitive factor attachment receptor) protein Syntaxin 4, ultimately impacting SNARE-mediated insulin exocytosis. Syntaxin 4 in particular is essential for second-phase insulin release, complexing with the other t-SNARE protein synaptosomal-associated protein of 25 kDa (SNAP-25) (or SNAP-23) and the incoming granule vesicle-SNARE, VAMP2.

Possible Homo sapiens genes, matched automatically to the figure's text: CDC42, PAK1, VAMP2
Possible Mus musculus genes, matched automatically to the figure's text: Cdc42, Pak1, Vamp2
